A KEGG ortholog group

Pathways
  Two-component system (map02020)
  Quorum sensing (map02024)

Functional classification
  Enzymes > 6. Ligases > 6.2  Forming carbon-sulfur bonds > 6.2.1  Acid-thiol ligases > 6.2.1.19  long-chain-fatty-acid---protein ligase

This ortholog is long-chain-fatty-acid---luciferin-component ligase.
KEGG ortholog K06046
Symbol: luxE
EC: 6.2.1.19

Cross-references
  GO: 0047474
